# DNA-binding
Organism: Homo sapiens
Source: UniProt keyword, keyword

Members (2038):
113, ABL1, ABT1, ACD, ADAR, ADNP, ADNP2, AEBP1, AEBP2, AFF3, AGER, AGFG1, AHCTF1, AHDC1, AHR, AHRR, AIFM1, AIFM2, AIM2, AIRE, AKAP8, AKNA, ALX1, ALX3, ALX4, ANG, ANHX, APEX1, APEX2, APLP2, APTX, AR, ARGFX, ARHGAP35, ARID1A, ARID1B, ARID2, ARID3A, ARID3B, ARID3C, ARID4A, ARID4B, ARID5A, ARID5B, ARNT, ARNT2, ARX, ASCL1, ASCL2, ASCL3
ASCL4, ASCL5, ASH2L, ATF1, ATF2, ATF3, ATF4, ATF5, ATF6, ATF6B, ATF7, ATM, ATOH1, ATOH7, ATOH8, ATR, ATRX, ATXN1, ATXN1L, AUNIP, BACC1, BACH1, BACH2, BANF1, BANP, BARHL1, BARHL2, BARX1, BARX2, BATF, BATF2, BATF3, BAZ2A, BAZ2B, BBX, BCL11A, BCL6, BCLAF1, BEND3, BEND5, BHLHA15, BHLHA9, BHLHE23, BHLHE40, BHLHE41, BLM, BMAL1, BMAL2, BNC1, BRCA1
BRCA2, BRPF1, BSX, BTAF1, C1D, CARF, CASZ1, CBX2, CC2D1A, CCDC25, CDC5L, CDKN2A, CDX1, CDX2, CDX4, CEBPA, CEBPB, CEBPD, CEBPE, CEBPG, CENPA, CENPB, CENPBD1P, CENPC, CENPS, CENPT, CENPW, CENPX, CGAS, CGGBP1, CHD1, CHD2, CHD3, CHD4, CHD5, CHD6, CHD7, CHD8, CHD9, CHRAC1, CHTF18, CHTF8, CIC, CLOCK, CLSPN, CNBP, CPHXL, CPHXL2, CRAMP1, CREB1
CREB3, CREB3L1, CREB3L2, CREB3L3, CREB3L4, CREB5, CREBL2, CREM, CRX, CSRNP1, CSRNP2, CSRNP3, CTC1, CTCF, CTCFL, CUX1, CUX2, CXXC1, CXXC4, CXXC5, DACH1, DACH2, DBP, DBX1, DBX2, DCANP1, DDB1, DDB2, DDIT3, DDX1, DDX11, DDX11L8, DDX12P, DDX20, DDX3X, DDX3Y, DEAF1, DEDD, DEDD2, DEK, DENND4A, DHX36, DHX9, DLX1, DLX2, DLX3, DLX4, DLX5, DLX6, DMBX1
DMC1, DMRT1, DMRT2, DMRT3, DMRTA1, DMRTA2, DMRTB1, DMRTC2, DMTF1, DNA2, DNAJC1, DNMT1, DNMT3A, DNMT3B, DNTTIP1, DOT1L, DPRX, DR1, DRAP1, DRGX, DSCC1, DTD1, DUX1, DUX3, DUX4, DUX4L2, DUX4L3, DUX4L4, DUX4L5, DUX4L6, DUX4L7, DUX4L9, DUX5, DUXA, DUXB, E2F1, E2F2, E2F3, E2F4, E2F5, E2F6, E2F7, E2F8, E4F1, EBF1, EBF2, EBF3, EBF4, EDF1, EEF1D
EGR1, EGR2, EGR3, EGR4, EHF, ELF1, ELF2, ELF3, ELF4, ELF5, ELK1, ELK3, ELK4, EMX1, EMX2, EN1, EN2, ENDOV, ENO1, EOMES, EP400, EPAS1, ERCC1, ERCC2, ERCC3, ERCC4, ERCC5, ERCC6, ERCC6L, ERCC6L2, ERF, ERFL, ERG, ERVK-10, ERVK-11, ERVK-18, ERVK-19, ERVK-25, ERVK-6, ERVK-7, ERVK-8, ESR1, ESR2, ESRRA, ESRRB, ESRRG, ESX1, ETS1, ETS2, ETV1
ETV2, ETV3, ETV3L, ETV4, ETV5, ETV6, ETV7, EVX1, EVX2, EXO1, EXO5, EXOSC5, FAAP100, FAAP24, FAM111A, FAM170A, FANCI, FANCM, FBH1, FBXL19, FERD3L, FEV, FEZF1, FEZF2, FIGLA, FLI1, FLYWCH1, FOS, FOSB, FOSL1, FOSL2, FOXA1, FOXA2, FOXA3, FOXB1, FOXB2, FOXC1, FOXC2, FOXD1, FOXD2, FOXD3, FOXD4, FOXD4L1, FOXD4L3, FOXD4L4, FOXD4L5, FOXD4L6, FOXE1, FOXE3, FOXF1
FOXF2, FOXG1, FOXH1, FOXI1, FOXI2, FOXI3, FOXJ1, FOXJ2, FOXJ3, FOXK1, FOXK2, FOXL1, FOXL2, FOXL3, FOXM1, FOXN1, FOXN2, FOXN3, FOXN4, FOXO1, FOXO3, FOXO3B, FOXO4, FOXO6, FOXP1, FOXP2, FOXP3, FOXP4, FOXQ1, FOXR1, FOXR2, FOXS1, FUBP1, FUBP3, FUS, G3BP1, GABPA, GATA1, GATA2, GATA3, GATA4, GATA5, GATA6, GBX1, GBX2, GCM1, GCM2, GFI1, GFI1B, GLI1
GLI2, GLI3, GLI4, GLIS1, GLIS2, GLIS3, GLYR1, GMEB1, GMEB2, GPBP1, GPBP1L1, GRHL1, GRHL2, GRHL3, GSC, GSC2, GSX1, GSX2, GTF2A1L, GTF2B, GTF2E2, GTF2F1, GTF2F2, GTF2I, GTF2IRD1, GTF2IRD2, GTF2IRD2B, GTF3A, GTF3C1, GTF3C3, GTF3C4, GTF3C5, GTF3C6, GZF1, H1-0, H1-1, H1-10, H1-2, H1-3, H1-4, H1-5, H1-6, H1-7, H1-8, H1-9P, H2AB1, H2AB3, H2AC1, H2AC12, H2AC14
H2AC15, H2AC18, H2AC20, H2AC21, H2AC25, H2AC4, H2AC6, H2AC7, H2AJ, H2AL3, H2AX, H2AZ1, H2AZ2, H2BC1, H2BC11, H2BC12, H2BC12L, H2BC13, H2BC14, H2BC15, H2BC17, H2BC18, H2BC19P, H2BC20P, H2BC21, H2BC26, H2BC3, H2BC5, H2BC7, H2BC9, H2BK1, H2BW1, H2BW2, H3-3A, H3-4, H3-5, H3-7, H3C11, H3C15, H4C4, H4C7, HAND1, HAND2, HBP1, HDGF, HDX, HELQ, HELT, HELZ2, HERVK
HES1, HES2, HES3, HES4, HES5, HES7, HESX1, HEY1, HEY2, HEYL, HHEX, HIC1, HIC2, HIF1A, HINFP, HIVEP1, HIVEP2, HJURP, HLF, HLTF, HLX, HMBOX1, HMCES, HMG20A, HMG20B, HMGA1, HMGA2, HMGB1, HMGB1P1, HMGB2, HMGB3, HMGB4, HMGN1, HMGN2, HMGN3, HMGN4, HMGN5, HMGXB3, HMGXB4, HMX1, HMX2, HMX3, HNF1A, HNF1B, HNF4A, HNF4G, HNRNPD, HNRNPDL, HNRNPK, HNRNPU
HOMEZ, HOXA1, HOXA10, HOXA11, HOXA13, HOXA2, HOXA3, HOXA4, HOXA5, HOXA6, HOXA7, HOXA9, HOXB1, HOXB13, HOXB2, HOXB3, HOXB4, HOXB5, HOXB6, HOXB7, HOXB8, HOXB9, HOXC10, HOXC11, HOXC12, HOXC13, HOXC4, HOXC5, HOXC6, HOXC8, HOXC9, HOXD1, HOXD10, HOXD11, HOXD12, HOXD13, HOXD3, HOXD4, HOXD8, HOXD9, HP1BP3, HR, HROB, HSF1, HSF2, HSF4, HSF5, HSFX2, HSFX3, HSFX4
HSFY2, HUWE1, IER2, IFI16, IFT57, IGHMBP2, IKZF1, IKZF2, IKZF3, IKZF4, IKZF5, ILF2, ILF3, IMPDH1, IMPDH2, INO80, INSM1, INSM2, IRF1, IRF2, IRF3, IRF4, IRF5, IRF6, IRF7, IRF8, IRF9, IRX1, IRX2, IRX3, IRX4, IRX5, IRX6, ISL1, ISL2, ISX, JDP2, JPH2, JRK, JRKL, JUN, JUNB, JUND, KDM2A, KDM2B, KHSRP, KIF22, KIF4A, KIF4B, KIN
KLF1, KLF10, KLF11, KLF12, KLF13, KLF14, KLF15, KLF16, KLF17, KLF2, KLF3, KLF4, KLF5, KLF6, KLF7, KLF8, KLF9, KLLN, KMT2A, KMT2B, KMT2C, LBR, LBX1, LBX2, LCOR, LCORL, LEF1, LEMD3, LEUTX, LHX1, LHX2, LHX3, LHX4, LHX5, LHX6, LHX8, LHX9, LIN54, LITAF, LMX1A, LMX1B, LONP1, LRPPRC, LRRFIP1, LTF, LUC7L3, LYAR, LYL1, MACROH2A1, MACROH2A2
MAEL, MAF, MAFA, MAFB, MAFF, MAFG, MAFK, MAJIN, MAP1S, MAPK1, MAX, MAZ, MBD1, MBD2, MBD3, MBD4, MCM10, MCM2, MCM3, MCM4, MCM5, MCM6, MCM7, MCM8, MCM9, MECOM, MECP2, MED1, MEF2A, MEF2B, MEF2C, MEF2D, MEIOB, MEIOSIN, MEIS1, MEIS2, MEIS3, MEIS3P1, MEIS3P2, MEN1, MEOX1, MEOX2, MESP1, MESP2, MGA, MGMT, MIDEAS, MIS18BP1, MITF, MIXL1
MKI67, MKX, MLF1, MLLT10, MLLT3, MLX, MLXIP, MLXIPL, MMS22L, MND1, MNDA, MNT, MNX1, MSC, MSGN1, MSH2, MSH3, MSH4, MSH5, MSH6, MSL3, MSX1, MSX2, MT-RNR1, MTA1, MTA2, MTA3, MTERF1, MTERF3, MTF1, MTF2, MXD1, MXD3, MXD4, MXI1, MYB, MYBL1, MYBL2, MYC, MYCL, MYCLP1, MYCN, MYEF2, MYF5, MYF6, MYNN, MYOD1, MYOG, MYPOP, MYRF
MYRFL, MYSM1, MYT1, MYT1L, MZF1, NABP1, NABP2, NACA, NANOG, NANOGNB, NANOGP1, NANOGP8, NAT14, NCL, NCOR1, NCOR2, NDN, NEIL1, NEIL2, NEIL3, NEUROD1, NEUROD2, NEUROD4, NEUROD6, NEUROG1, NEUROG2, NEUROG3, NFAT5, NFATC1, NFATC2, NFATC3, NFATC4, NFE2, NFE2L1, NFE2L2, NFE2L3, NFIA, NFIB, NFIC, NFIL3, NFILZ, NFIX, NFKB1, NFKB2, NFRKB, NFX1, NFYA, NFYB, NFYC, NHEJ1
NHLH1, NHLH2, NKRF, NKX1-1, NKX1-2, NKX2-1, NKX2-2, NKX2-3, NKX2-4, NKX2-5, NKX2-6, NKX2-8, NKX3-1, NKX3-2, NKX6-1, NKX6-2, NKX6-3, NME2, NOBOX, NONO, NOTO, NPAS1, NPAS2, NPAS3, NPAS4, NR1D1, NR1D2, NR1H2, NR1H3, NR1H4, NR1I2, NR1I3, NR2C1, NR2C2, NR2E1, NR2E3, NR2F1, NR2F2, NR2F6, NR3C1, NR3C2, NR4A1, NR4A2, NR4A3, NR5A1, NR5A2, NR6A1, NRF1, NRL, NSD2
NUCB1, NUCB2, NUP153, NUPR1, NUSAP1, OLIG1, OLIG2, OLIG3, ONECUT1, ONECUT2, ONECUT3, ORC1, ORC3, ORC4, ORC6, OTP, OTX1, OTX2, OVOL1, OVOL2, PAGE4, PALB2, PARP1, PARP2, PARPBP, PATZ1, PAX1, PAX2, PAX3, PAX4, PAX5, PAX6, PAX7, PAX8, PAX9, PAXBP1, PBRM1, PBX1, PBX2, PBX3, PBX4, PCBP1, PCBP2, PCBP3, PCBP4, PCGF2, PCNA, PDCD2, PDX1, PEG10
PGBD3, PGR, PHC1, PHC2, PHC3, PHF20, PHF21A, PHF5A, PHF6, PHOX2A, PHOX2B, PIAS1, PIAS2, PIAS4, PIF1, PIN4, PITX1, PITX2, PITX3, PKNOX1, PKNOX2, PKP1, PLAG1, PLAGL1, PLAGL2, PLSCR1, PML, PMS1, PMS2, PNN, POGK, POGZ, POLA1, POLB, POLD1, POLE, POLE2, POLE3, POLE4, POLG, POLG2, POLH, POLI, POLK, POLL, POLN, POLR2A, POLR2H, POLR3C, POLR3F
POT1, POU1F1, POU2F1, POU2F2, POU2F3, POU3F1, POU3F2, POU3F3, POU3F4, POU4F1, POU4F2, POU4F3, POU5F1, POU5F1B, POU5F2, POU6F1, POU6F2, PPARA, PPARD, PPARG, PPP1R10, PPP1R8, PRDM1, PRDM10, PRDM12, PRDM13, PRDM14, PRDM15, PRDM16, PRDM2, PRDM4, PRDM5, PRDM8, PRDM9, PREB, PRIM2, PRKDC, PRM1, PRM2, PRM3, PROP1, PROX1, PROX2, PRRX1, PRRX2, PSIP1, PSMC3IP, PTF1A, PUF60, PUM3
PURA, PURB, PURG, QKI, RAD18, RAD21, RAD51, RAD51AP1, RAD51B, RAD51C, RAD51D, RAD52, RAD54B, RAD54L, RAD54L2, RADX, RAG1, RARA, RARB, RARG, RAX, RAX2, RB1, RBBP8, RBL2, RBMS1, RBPJ, RBPJL, RCC1, RDM1, RECQL, RECQL4, RECQL5, REDIC1, REL, RELA, RELB, REPIN1, REV1, REV3L, RFC1, RFC3, RFX1, RFX2, RFX3, RFX4, RFX5, RFX6, RFX7, RFX8
RFXANK, RFXAP, RHOXF1, RHOXF2, RHOXF2B, RLF, RMI2, RNF10, RNF138, RNF4, RORA, RORB, RORC, RPA1, RPA2, RPA4, RPAP1, RPS3, RREB1, RTEL1, RTF1, RUNX1, RUNX1T1, RUNX2, RUNX3, RXRA, RXRB, RXRG, RYBP, SAFB, SAFB2, SALL1, SALL2, SALL3, SALL4, SAP30, SAP30L, SARNP, SARS1, SATB1, SATB2, SCRT1, SCRT2, SCX, SCYL1, SDE2, SEBOX, SET, SETBP1, SETMAR
SFPQ, SHOC1, SHOX, SHOX2, SIDT2, SIM1, SIM2, SIRT6, SIX1, SIX2, SIX3, SIX4, SIX5, SIX6, SLC2A4RG, SLFN11, SMAD1, SMAD2, SMAD3, SMAD4, SMAD5, SMAD9, SMARCA2, SMARCAD1, SMARCB1, SMARCE1, SMCHD1, SMG6, SMUG1, SMYD1, SNAI1, SNAI2, SNAI3, SNAPC1, SNAPC3, SNAPC4, SOHLH1, SOHLH2, SON, SOX1, SOX10, SOX11, SOX12, SOX13, SOX14, SOX15, SOX17, SOX18, SOX2, SOX21
SOX3, SOX30, SOX4, SOX5, SOX6, SOX7, SOX8, SOX9, SP1, SP100, SP110, SP140, SP140L, SP2, SP3, SP4, SP5, SP6, SP7, SP8, SP9, SPATA24, SPDEF, SPEN, SPI1, SPIB, SPIC, SPO11, SPTY2D1, SPZ1, SRCAP, SREBF1, SREBF2, SRF, SRRM1, SRY, SSBP1, SSBP2, SSBP3, SSBP4, SSRP1, ST18, STAT1, STAT2, STAT3, STAT4, STAT5A, STAT5B, STAT6, STN1
STOX1, STRBP, SUB1, SURF6, SWAP70, SWSAP1, SYCP1, SYCP2, SYCP3, TADA2A, TAF1, TAF15, TAF1A, TAF1B, TAF1C, TAF1D, TAF1L, TAF4B, TAF9, TAL1, TAL2, TARDBP, TBP, TBPL1, TBPL2, TBR1, TBX1, TBX10, TBX15, TBX18, TBX19, TBX2, TBX20, TBX21, TBX22, TBX3, TBX4, TBX5, TBX6, TBXT, TCEA1, TCEA2, TCEA3, TCF12, TCF15, TCF20, TCF21, TCF24, TCF3, TCF4
TCF7, TCF7L1, TCF7L2, TCFL5, TEAD1, TEAD2, TEAD3, TEAD4, TEF, TEN1, TERF1, TERF2, TERT, TET1, TET2, TET3, TFAM, TFAP2A, TFAP2B, TFAP2C, TFAP2D, TFAP2E, TFAP4, TFB1M, TFCP2, TFCP2L1, TFDP1, TFDP2, TFDP3, TFE3, TFEB, TFEC, TGIF1, TGIF2, TGIF2LX, TGIF2LY, THAP1, THAP10, THAP11, THAP12, THAP2, THAP3, THAP4, THAP5, THAP6, THAP7, THAP8, THAP9, THOC1, THRA
THRB, TIGD1, TIGD2, TIGD3, TIGD4, TIGD5, TIGD6, TIGD7, TLX1, TLX2, TLX3, TMEM18, TMF1, TMPO, TNFAIP3, TNP1, TNP2, TOP1, TOP1MT, TOP2A, TOP2B, TOP3A, TOP3B, TOPBP1, TOX, TOX2, TOX3, TOX4, TP53, TP53BP1, TP63, TP73, TPRX1, TPRX2, TPRXL, TRERF1, TRIM21, TRIM24, TRIM27, TRIM33, TRNP1, TRPS1, TSHZ1, TSHZ2, TSHZ3, TSN, TSNAX, TTF1, TTF2, TWIST1
TWIST2, UBN1, UBP1, UBTF, UBTFL1, UBTFL6, UHRF1, UHRF2, UNCX, USF1, USF2, USF3, VAX1, VAX2, VDR, VENTX, VEZF1, VPS72, VRTN, VSX1, VSX2, WDHD1, WDR48, WHR1, WRN, WT1, XBP1, XPA, XPC, XRCC2, XRCC3, XRCC4, XRCC5, XRCC6, XRN1, XRN2, YBX1, YBX2, YBX3, YY1, YY2, ZBED1, ZBED2, ZBED4, ZBED6, ZBP1, ZBTB1, ZBTB10, ZBTB11, ZBTB12
ZBTB14, ZBTB16, ZBTB17, ZBTB18, ZBTB2, ZBTB20, ZBTB21, ZBTB22, ZBTB24, ZBTB25, ZBTB26, ZBTB3, ZBTB32, ZBTB33, ZBTB34, ZBTB37, ZBTB38, ZBTB39, ZBTB4, ZBTB40, ZBTB41, ZBTB42, ZBTB43, ZBTB44, ZBTB45, ZBTB47, ZBTB48, ZBTB49, ZBTB5, ZBTB6, ZBTB7A, ZBTB7B, ZBTB8A, ZBTB8B, ZBTB9, ZC3H12A, ZC3H3, ZCCHC3, ZEB1, ZEB2, ZFAT, ZFHX2, ZFHX3, ZFHX4, ZFP1, ZFP14, ZFP2, ZFP28, ZFP3, ZFP30
ZFP36, ZFP36L1, ZFP37, ZFP41, ZFP42, ZFP57, ZFP64, ZFP69, ZFP69B, ZFP82, ZFP90, ZFP92, ZFPM1, ZFPM2, ZFR, ZFX, ZFY, ZGLP1, ZGPAT, ZHX1, ZHX2, ZHX3, ZIC1, ZIC2, ZIC3, ZIC4, ZIC5, ZIK1, ZIM2, ZIM3, ZKSCAN1, ZKSCAN2, ZKSCAN3, ZKSCAN4, ZKSCAN5, ZKSCAN7, ZKSCAN8, ZMAT1, ZMAT2, ZMAT4, ZMYND11, ZNF10, ZNF100, ZNF101, ZNF107, ZNF112, ZNF114, ZNF117, ZNF12, ZNF121
ZNF124, ZNF131, ZNF132, ZNF133, ZNF134, ZNF135, ZNF136, ZNF137P, ZNF138, ZNF14, ZNF140, ZNF141, ZNF142, ZNF143, ZNF146, ZNF148, ZNF154, ZNF155, ZNF157, ZNF16, ZNF160, ZNF165, ZNF169, ZNF17, ZNF174, ZNF175, ZNF177, ZNF18, ZNF180, ZNF181, ZNF182, ZNF184, ZNF189, ZNF19, ZNF195, ZNF197, ZNF2, ZNF20, ZNF202, ZNF205, ZNF207, ZNF208, ZNF211, ZNF212, ZNF213, ZNF214, ZNF215, ZNF217, ZNF219, ZNF22
ZNF221, ZNF222, ZNF223, ZNF224, ZNF225, ZNF226, ZNF227, ZNF229, ZNF23, ZNF230, ZNF232, ZNF233, ZNF234, ZNF235, ZNF236, ZNF239, ZNF24, ZNF248, ZNF25, ZNF250, ZNF251, ZNF253, ZNF254, ZNF256, ZNF257, ZNF26, ZNF260, ZNF263, ZNF264, ZNF266, ZNF267, ZNF268, ZNF273, ZNF274, ZNF275, ZNF276, ZNF277, ZNF28, ZNF280A, ZNF280B, ZNF280C, ZNF280D, ZNF281, ZNF282, ZNF283, ZNF284, ZNF285, ZNF286A, ZNF286B, ZNF287
ZNF292, ZNF3, ZNF30, ZNF300, ZNF302, ZNF304, ZNF311, ZNF316, ZNF317, ZNF319, ZNF32, ZNF320, ZNF322, ZNF324, ZNF324B, ZNF326, ZNF329, ZNF331, ZNF333, ZNF334, ZNF335, ZNF337, ZNF33A, ZNF33B, ZNF34, ZNF341, ZNF343, ZNF345, ZNF347, ZNF35, ZNF350, ZNF354A, ZNF354B, ZNF354C, ZNF355P, ZNF358, ZNF362, ZNF366, ZNF367, ZNF37A, ZNF382, ZNF383, ZNF384, ZNF385A, ZNF391, ZNF394, ZNF395, ZNF396, ZNF397, ZNF398
ZNF404, ZNF407, ZNF408, ZNF41, ZNF410, ZNF414, ZNF415, ZNF416, ZNF417, ZNF418, ZNF419, ZNF420, ZNF423, ZNF425, ZNF426, ZNF429, ZNF43, ZNF430, ZNF431, ZNF432, ZNF433, ZNF436, ZNF438, ZNF439, ZNF44, ZNF440, ZNF441, ZNF442, ZNF443, ZNF444, ZNF445, ZNF446, ZNF449, ZNF45, ZNF454, ZNF460, ZNF461, ZNF462, ZNF467, ZNF468, ZNF469, ZNF470, ZNF471, ZNF473, ZNF479, ZNF48, ZNF483, ZNF484, ZNF485, ZNF486
ZNF487, ZNF488, ZNF490, ZNF491, ZNF492, ZNF493, ZNF496, ZNF497, ZNF500, ZNF501, ZNF502, ZNF506, ZNF507, ZNF510, ZNF511, ZNF512, ZNF512B, ZNF513, ZNF514, ZNF516, ZNF517, ZNF518A, ZNF518B, ZNF519, ZNF521, ZNF524, ZNF525, ZNF526, ZNF527, ZNF528, ZNF529, ZNF530, ZNF532, ZNF534, ZNF536, ZNF540, ZNF542P, ZNF543, ZNF544, ZNF546, ZNF547, ZNF548, ZNF549, ZNF550, ZNF551, ZNF552, ZNF554, ZNF555, ZNF556, ZNF557
ZNF558, ZNF559, ZNF560, ZNF561, ZNF562, ZNF563, ZNF564, ZNF565, ZNF566, ZNF567, ZNF568, ZNF569, ZNF57, ZNF570, ZNF571, ZNF572, ZNF573, ZNF574, ZNF575, ZNF576, ZNF577, ZNF578, ZNF579, ZNF580, ZNF581, ZNF582, ZNF583, ZNF584, ZNF586, ZNF587, ZNF589, ZNF592, ZNF593, ZNF594, ZNF595, ZNF596, ZNF597, ZNF599, ZNF600, ZNF605, ZNF606, ZNF607, ZNF610, ZNF611, ZNF613, ZNF614, ZNF615, ZNF616, ZNF618, ZNF619
ZNF620, ZNF621, ZNF623, ZNF624, ZNF625, ZNF626, ZNF627, ZNF628, ZNF629, ZNF630, ZNF638, ZNF639, ZNF641, ZNF644, ZNF646, ZNF648, ZNF649, ZNF652, ZNF653, ZNF654, ZNF655, ZNF658, ZNF658B, ZNF66, ZNF660, ZNF662, ZNF664, ZNF665, ZNF667, ZNF668, ZNF669, ZNF670, ZNF671, ZNF672, ZNF674, ZNF675, ZNF676, ZNF677, ZNF678, ZNF679, ZNF680, ZNF681, ZNF682, ZNF683, ZNF684, ZNF687, ZNF688, ZNF689, ZNF69, ZNF691
ZNF692, ZNF696, ZNF697, ZNF699, ZNF7, ZNF70, ZNF700, ZNF701, ZNF702P, ZNF704, ZNF705A, ZNF705B, ZNF705D, ZNF705EP, ZNF705G, ZNF707, ZNF708, ZNF709, ZNF71, ZNF710, ZNF711, ZNF713, ZNF714, ZNF716, ZNF717, ZNF718, ZNF721, ZNF722, ZNF723, ZNF724, ZNF726, ZNF727, ZNF729, ZNF730, ZNF732, ZNF735, ZNF736, ZNF737, ZNF738, ZNF74, ZNF746, ZNF749, ZNF75A, ZNF75CP, ZNF75D, ZNF76, ZNF761, ZNF763, ZNF764, ZNF765
ZNF766, ZNF768, ZNF77, ZNF770, ZNF771, ZNF772, ZNF773, ZNF774, ZNF775, ZNF776, ZNF777, ZNF778, ZNF780A, ZNF780B, ZNF781, ZNF782, ZNF783, ZNF784, ZNF785, ZNF786, ZNF787, ZNF789, ZNF79, ZNF790, ZNF791, ZNF792, ZNF793, ZNF799, ZNF8, ZNF80, ZNF800, ZNF805, ZNF808, ZNF81, ZNF813, ZNF816, ZNF818P, ZNF821, ZNF823, ZNF826P, ZNF827, ZNF829, ZNF83, ZNF835, ZNF836, ZNF837, ZNF84, ZNF840P, ZNF841, ZNF844
ZNF845, ZNF846, ZNF85, ZNF850, ZNF860, ZNF865, ZNF875, ZNF876P, ZNF879, ZNF883, ZNF888, ZNF891, ZNF90, ZNF91, ZNF92, ZNF93, ZNF98, ZNF99, ZSCAN1, ZSCAN10, ZSCAN12, ZSCAN16, ZSCAN18, ZSCAN2, ZSCAN20, ZSCAN21, ZSCAN22, ZSCAN23, ZSCAN25, ZSCAN29, ZSCAN30, ZSCAN31, ZSCAN32, ZSCAN4, ZSCAN5A, ZSCAN5B, ZSCAN9, ZZZ3